Disease: Native American myopathy
KEGG disease H02084
Category: Nervous system disease; Musculoskeletal disease

Native American myopathy (NAM) is autosomal recessive myopathy that was first reported in the Lumbee Indians of North Carolina. NAM features include myopathic facies, susceptibility to malignant hyperthermia, kyphoscoliosis, and cleft palate. The recent study identified a mutation in STAC3 as the cause for NAM.

[Genes]
STAC3 (SH3 and cysteine rich domain 3)

[Parent group]
Congenital myopathy

[Classification]
Human diseases in ICD-11 classification > 08 Diseases of the nervous system > Diseases of neuromuscular junction or muscle > Primary disorders of muscles > 8C72  Congenital myopathies

[Cross-references]
ICD-11: 8C72.Y
MeSH: C538343
OMIM: 255995

[References]
Horstick EJ et al. Stac3 is a component of the excitation-contraction coupling machinery and mutated in Native American myopathy. Nat Commun 4:1952 (2013) doi:10.1038/ncomms2952
Stamm DS et al. Native American myopathy: congenital myopathy with cleft palate, skeletal anomalies, and susceptibility to malignant hyperthermia. Am J Med Genet A 146A:1832-41 (2008) doi:10.1002/ajmg.a.32370
